Reaction: Phosphatidylethanolamine(18:1(9Z)/18:0) + H2O = octadecanoate + 1-Oleoylglycerophosphoethanolamine (Delta 9)
Not balanced or not checked.
Compounds:
- Phosphatidylethanolamine(18:1(9Z)/18:0) (MNXM1093878; biggM:pe1819Z180)
- H2O (WATER; mnx:WATER), H2O, charge 0, SMILES [H]O[H]
- octadecanoate (MNXM236; chebi:25629), C18H35O2, charge -1, SMILES CCCCCCCCCCCCCCCCCC(=O)[O-]
- 1-Oleoylglycerophosphoethanolamine (Delta 9) (MNXM9584; biggM:peole_hs), C23H46NO7P, charge 0, SMILES CCCCCCCC/C=C/CCCCCCCC(=O)OCC(O)COP(=O)(O)OCCN

The same reaction in each source database:
- BiGG: H+ + Octadecanoate (n-C18:0) + 1-Acyl-sn-glycero-3-phosphoethanolamine (n-C18:1) = H2O H2O + Phosphatidylethanolamine(18:1(9Z)/18:0)

Names: Phospholipase A2 (18:1(9Z)/18:0) (phosphatidylethanolamine)

Source identifiers: BiGG PLA2PE_OLE_STC_c
MetaNetX MNXR161007
